DUMP biosynthesis in Acinetobacter baumannii (strain SDF)

Class: Pyrimidine metabolism

Sub-pathway: dUMP from dCTP (dUTP route)
Step 1 of 2: dCTP deaminase, gene dcd (ABSDF2679), UniProt B0VU22, EC 3.5.4.13
  dCTP + H2O + H(+) = dUTP + NH4(+) [RHEA:22680]
  Evidence for the pathway: by sequence model
Step 2 of 2: Deoxyuridine 5'-triphosphate nucleotidohydrolase, gene dut (ABSDF2550), UniProt B0VTE5, EC 3.6.1.23
  dUTP + H2O = dUMP + diphosphate + H(+) [RHEA:10248]
  Cofactors: Mg(2+)
  Function: This enzyme is involved in nucleotide metabolism: it produces dUMP, the immediate precursor of thymidine nucleotides and it decreases the intracellular concentration of dUTP so that uracil cannot be incorporated into DNA.
  Evidence for the pathway: by sequence model
